Type: protein
Organism: Homo sapiens

Targets:
1. [this protein] up-regulates AR by phosphorylation at Tyr225. PMID 23906537
2. [this protein] up-regulates the activity of [this protein] by phosphorylation at Tyr714. PMID 10998246, PMID 19159681
3. [this protein] up-regulates the activity of JUP by phosphorylation at Tyr550. PMID 14517306
4. [this protein] up-regulates the activity of PECAM1 by phosphorylation at Tyr713, Tyr690. PMID 12972546
5. [this protein] up-regulates the activity of PRKCD by phosphorylation at Tyr374. PMID 33411917
6. [this protein] up-regulates the activity of PTK2 by phosphorylation at Tyr577. PMID 19339212
7. [this protein] up-regulates the activity of STAT3 by phosphorylation. PMID 10878010
8. [this protein] down-regulates the activity of ARHGDIA by phosphorylation. PMID 21122136
9. [this protein] down-regulates the activity of CTNNB1 by phosphorylation at Tyr142. PMID 12640114
10. [this protein] down-regulates the activity of JUP by phosphorylation at Tyr550. PMID 14517306

Regulator: FER
Identifier: P16591
Protein name: Tyrosine-protein kinase Fer